5-nitro-6,7,8,9-tetrahydrobenzo(G)indole-2,3-dione-3-oxime
Mus musculus, Comparative Toxicogenomics Database, MeSH C084273

Interactions in context:
- 5-nitro-6,7,8,9-tetrahydrobenzo(G)indole-2,3-dione-3-oxime binds to and results in decreased activity of GRIK1 protein (PMID 19596362)
- 5-nitro-6,7,8,9-tetrahydrobenzo(G)indole-2,3-dione-3-oxime binds to and results in decreased activity of GRIK2 protein (PMID 19596362)
